# Glutamate dehydrogenase 1, mitochondrial (GLUD1, UniProt P00367)

Organism: Homo sapiens
EC: 1.4.1.3
Copies in the complex: 6

## Function
Mitochondrial glutamate dehydrogenase that converts L-glutamate into alpha-ketoglutarate. Plays a key role in glutamine anaplerosis by producing alpha-ketoglutarate, an important intermediate in the tricarboxylic acid cycle. May be involved in learning and memory reactions by increasing the turnover of the excitatory neurotransmitter glutamate (By similarity).

## Reactions catalysed
L-Glutamic acid + Water + NAD => Oxoglutaric acid + Ammonia + NADH